MNXR141946: reaction in the MetaNetX namespace

Reaction: formaldehyde + Cytochrome c2 = formate + Cytochrome c
Not balanced or not checked.
Compounds:
- formaldehyde (MNXM1364673; chebi:16842), CH2O, charge 0, SMILES [H]C([H])=O
- Cytochrome c2 (MNXM731962; seedM:cpd00110), C42H42FeN8O8S2*4, charge -2, SMILES [*]NC(=O)[C@H](CSC(C)C1=C(C)C2=N/C1=C\C1=C(C)C(CCC(=O)[O-])=C3/C=C4\N=C(/C=C5/C(C)=C(C(C)SC[C@H](NC([*])=O)C(=O)N[*])/C(=C/2)N5[Fe]N13)C(C)=C4CCC(=O)[O-])NC([*])=O
- formate (MNXM39; chebi:15740), CHO2, charge -1, SMILES [H]C(=O)[O-]
- Cytochrome c (MNXM731963; seedM:cpd00410), C42H42FeN8O8S2*4, charge -2, SMILES [*]NC(=O)[C@H](CSC(C)C1=C(C)C2=N/C1=C\C1=C(C)C(CCC(=O)[O-])=C3/C=C4\N=C(/C=C5/C(C)=C(C(C)SC[C@H](NC([*])=O)C(=O)N[*])/C(=C/2)N5[Fe]N13)C(C)=C4CCC(=O)[O-])NC([*])=O
EC numbers: 1.1.99.8 (Transferred entry: 1.1.2.7 and 1.1.2.8)

The same reaction in each source database:
- ModelSEED rxn01796: Formate + Cytochrome c = Formaldehyde + Cytochrome c2+
